Metabolomic Pathway construction of the metabolic pathways involved in the effects of LRK on HMG
The Modulatory Properties of Li-Ru-Kang Treatment on Hyperplasia of Mammary Glands Using an Integrated Approach. Shizhang Wei, et al. Front Pharmacol. 2018;9:651. PMC6018463, FIGURE 5

(A) Metabolomic Pathway construction of the metabolic pathways involved in the effects of LRK on HMG. (B) Signaling networks associated with the differentially expressed metabolic pathways. 1: Arachidonic acid metabolism. 2: Glycerophospholipid metabolism. 3: Linoleic acid metabolism. 4: Sphingolipid metabolism. 5: alpha-linolenic acid metabolism. 6: Glycine, serine and threonine metabolism. 7: Arginine and proline metabolism. 8: Purine metabolism. The red solid box represents the peak area of the LRK/model >1. The blue solid box represents the peak area of LRK/model < 1.

Automatic matches of the figure's words to Homo sapiens gene names (unchecked): BHLHE23
